# Thrombin-like enzyme barnettobin (UniProt K4LLQ2, HMDBP13526); also called Bb-TLE, SVTLE, Snake venom serine protease, SVSP

Organism: Bothrops barnetti
EC: 3.4.21.-
Specific function: Thrombin-like snake venom serine protease that releases only fibrinopeptide A from human Aalpha chain of fibrinogen (specific coagulant activity was 251.7 NIH thrombin units/mg). Also shows fibrino(geno)lytic activities in vitro and defibrinogenating effects in vivo.
Domains: Trypsin (PF00089)

## Gene Ontology
Cellular component: extracellular region
Molecular function: toxin activity; serine-type endopeptidase activity

## References
PMID 23578498